Regulon: RegR regulon
Species: Streptococcus dysgalactiae subsp. equisimilis GGS_124
Database: RegPrecise 3
Biological process: Hyaluronate utilization
Effector: Hyaluronate oligosaccharide phosphate
Regulator family: LacI
Regulator locus tag: SDEG_0642
Regulog: RegR - Streptococcaceae
Regulator type: Transcription factor
Regulation mode: repressor
Size: 6 genes in 2 operons
Method: comparative genomics reconstruction; positions are relative to the first gene's start codon

Regulated operons:
Operon kduD-kduI-kdgK-kdgA-hyl
  Sites: TGACAAAACTAGTTTACTTT at -74 (score 5.1); TTGGTAAACAGGTTTACTTA at -45 (score 6.1)
  kduD (SDEG_0650): 2-dehydro-3-deoxy-D-gluconate 5-dehydrogenase (EC 1.1.1.127)
  kduI (SDEG_0651): 5-keto-4-deoxyuronate isomerase (EC 5.3.1.17)
  kdgK (SDEG_0652): 2-dehydro-3-deoxygluconate kinase (EC 2.7.1.45)
  kdgA (SDEG_0653): 2-dehydro-3-deoxyphosphogluconate aldolase (EC 4.1.2.14)
  hyl (SDEG_0654): Hyaluronate lyase precursor (EC 4.2.2.1)
Operon hylD
  Sites: AAAGTAAACTAGTTTTGTCA at -280 (score 5.1); TAAGTAAACCGGTAAACTAA at -33 (score 5.3)
  hylD (SDEG_0648): PTS system, hyaluronate-oligosaccharide-specific IIA component (EC 2.7.1.69)
